Possible Homo sapiens genes, matched automatically to the figure's text: C5AR2, C3, CYP2E1, TLR4

Caption: Schematic graph showing that the complement system participates in the development of alcohol-induced liver disease. C3 convertase cleaves C3 to form C3a and C3b. ASP is the degraded product of C3a. C3b is an important component of C5 convertase. CR2-Crry is a site-targeted complement inhibitor that blocks all complement pathways at the C3 activation step. When anaphylatoxins C3a and C5a bind with their respective receptors, the TLR4/NF-κB pathway can be activated, resulting in the release of the inflammatory cytokine TNF-α, which participates in AFLD, either directly or indirectly, through the induction of insulin resistance. C3a and ASP bind to their receptor C5aR2 to promote the expression of Cyp2E1, which induces the production of ROS. The induced oxidative stress subsequently leads to the increased expression of Gly-tRF, which leads to AFLD via regulating the SIRT1 signaling pathway. The inflammatory response contributes to the development and progression of ALD. CR2, complement receptor 2; Crry, complement receptor 1-related protein y; ASP, acylation stimulating protein; Cyp2E1, cytochrome P450 family 2, subfamily E, polypeptide 1; GlytRFs, glycine tRNA-derived fragments; ROS, reactive oxygen species; TLR, toll-like receptor; TNF-α, tumor necrosis factor-alpha; AFLD, alcoholic fatty liver disease; ALD, alcohol-induced liver disease.
Paper: Roles of the complement system in alcohol-induced liver disease. Yi Zhou, et al. Clin Mol Hepatol. 2020 Oct;26(4):677-685. PMC7641541, F3
Pathway figure: Schematic graph showing that the complement system participates in the development of alcohol-induced liver disease
